Organism: Homo sapiens

Regulation collected from pathway and interaction resources:
- FOXP3 (Forkhead box protein P3) regulates transcription of [this gene product] [HTRIdb; PMID 20554955]
- HIF1A (Hypoxia-inducible factor 1-alpha) regulates transcription of [this gene product] [HTRIdb; PMID 19828020]

Intercellular roles and location: intracellular

Target: LRRC23
Identifier: Q53EV4
Protein name: Leucine-rich repeat-containing protein 23